Human-GEM: Pyrimidine metabolism
Organism: Homo sapiens
76 reactions and 62 genes.

- ADP + CTP ⇌ ATP + CDP in the mitochondria. ATP:CDP phosphotransferase (EC 2.7.4.6), encoded by NME3 or NME4 or NME6 or NME1 or NME2. PMID 132087. Rhea 25240; KEGG R00570; MetaNetX MNXR188503.
- ADP + dCTP ⇌ ATP + dCDP in the cytosol. ATP:dCDP phosphotransferase (EC 2.7.4.6), encoded by NME3 or NME4 or NME7 or NME6 or NME1 or NME2. PMID 11768308, 2546816, 2832402. Rhea 27681; KEGG R02326; MetaNetX MNXR101939.
- ADP + dCDP ⇌ ATP + dCMP in the cytosol. ATP:dCMP phosphotransferase (EC 2.7.4.14), encoded by CMPK1. PMID 10462544, 11912132. Rhea 25097; KEGG R01665; MetaNetX MNXR97053.
- dCMP + H2O → deoxycytidine + Pi in the cytosol. 2'-deoxycytidine 5'-monophosphate phosphohydrolase (EC 3.1.3.5), encoded by ACP3 or NT5C2 or NT5C1A or NT5C3A or NT5C or NT5E or NT5C3B or NT5C1B. PMID 11690631, 17405878, 6284244, 7999131. Rhea 29363; KEGG R01664; MetaNetX MNXR102033.
- ATP + deoxycytidine → ADP + dCMP + H+ in the cytosol. ATP:deoxycitidine 5'-phosphotransferase (EC 2.7.1.74), encoded by DCK. PMID 12036920, 1657002, 213049, 8399394, 9342341, 9593124. Rhea 46040; KEGG R01666; MetaNetX MNXR95433.
- deoxycytidine + H2O → deoxyuridine + NH3 in the cytosol. deoxycytidine aminohydrolase (EC 3.5.4.5), encoded by AICDA or CDA. Rhea 13433; KEGG R02485; MetaNetX MNXR97207.
- deoxyuridine + dGTP → dGDP + dUMP + H+ in the cytosol. thymidine kinase (deoxyuridine) (EC 2.7.1.21), no gene assigned. PMID 11812127. MetaNetX MNXR103518.
- dUMP + H2O → deoxyuridine + Pi in the cytosol. 2'-deoxyuridine 5'-monophosphate phosphohydrolase (EC 3.1.3.-), encoded by NT5C or NT5M. Rhea 29355; KEGG R02102; MetaNetX MNXR102028.
- 5,10-methylene-THF + dUMP → dihydrofolate + dTMP in the cytosol. 5,10-Methylenetetrahydrofolate:dUMP C-methyltransferase (EC 2.1.1.45), encoded by TYMS. PMID 15375535, 15992031, 34155, 3567221, 8621617. Rhea 12107; KEGG R02101; MetaNetX MNXR188916.
- dTMP + H2O → Pi + thymidine in the cytosol. thymidylate 5'-phosphohydrolase (EC 3.1.3.5, 3.1.3.35), encoded by ACP3 or NT5C2 or NT5C1A or NT5C3A or NT5C or NT5E or NT5C3B or NT5C1B or NT5M. PMID 14235544, 15262124, 15990964. Rhea 11081; KEGG R01569; MetaNetX MNXR102035.
- 2-deoxy-D-ribose-1-phosphate + thymine ⇌ Pi + thymidine in the cytosol. thymidine:phosphate deoxy-alpha-D-ribosyltransferase (EC 2.4.2.1, 2.4.2.4), encoded by TYMP. PMID 15262124, 15990964. Rhea 16040; KEGG R01570; MetaNetX MNXR197782.
- ADP + dTDP ⇌ ATP + dTMP in the cytosol. ATP:dTMP phosphotransferase (EC 2.7.4.12, 2.7.4.9), encoded by DTYMK. PMID 8845311. Rhea 13520; KEGG R02094; MetaNetX MNXR97804.
- ATP + dUDP → ADP + dUTP in the mitochondria. ATP:dUDP phosphotransferase (EC 2.7.4.6), encoded by NME3 or NME4 or NME7 or NME6 or NME1 or NME2. PMID 132087. Rhea 28583; KEGG R02331; MetaNetX MNXR101938.
- dUTP + H2O → dUMP + H+ + PPi in the mitochondria. dUTP nucleotidohydrolase (EC 3.6.1.23), encoded by DUT. PMID 8631816. Rhea 10249; KEGG R02100; MetaNetX MNXR97822.
- dUTP + H2O + oxidized thioredoxin ⇌ thioredoxin + UTP in the mitochondria. 2'-deoxyuridine 5'-triphosphate:oxydized-thioredoxin 2'-oxidoreductase (EC 1.17.4.1), encoded by (RRM2B and TXN2 and RRM1 and RRM2) or (RRM2B and TXN and RRM1 and RRM2). PMID 6997299, 8483833. KEGG R02023.
- dADP + dTTP ⇌ dATP + dTDP in the mitochondria. nucleoside-diphosphate kinase (dADP) (EC 2.7.4.6), encoded by NME3 or NME4 or NME7 or NME6 or NME1 or NME2. PMID 3026468. MetaNetX MNXR103447.
- dADP + dTDP ⇌ dATP + dTMP in the mitochondria. deoxythymidylate kinase (dADP) (EC 2.7.4.9), encoded by DTYMK. PMID 8024690. Rhea 82683; MetaNetX MNXR103446.
- dTMP + H2O → Pi + thymidine in the mitochondria. thymidylate 5'-phosphohydrolase (EC 3.1.3.5, 3.1.3.35), encoded by ACP3 or NT5C3A or NT5C or NT5E or NT5C1B or NT5M. PMID 14235544, 15262124, 15990964. Rhea 11081; KEGG R01569; MetaNetX MNXR102035.
- ATP + dTMP → ADP + dTDP in the mitochondria. DTMP Kinase in Mitochondria (EC 2.7.4.9), encoded by DTYMK. PMID 17403938. Rhea 13518; KEGG R02094; MetaNetX MNXR97804.
- dADP + dTTP ⇌ dATP + dTDP in the nucleus. nucleoside-diphosphate kinase (dADP) (EC 2.7.4.6), encoded by NME3 or NME4 or NME7 or NME6 or NME1 or NME2. PMID 3026468. MetaNetX MNXR103447.
- dADP + dTDP ⇌ dATP + dTMP in the nucleus. deoxythymidylate kinase (dADP) (EC 2.7.4.9), encoded by DTYMK. PMID 8024690. Rhea 82683; MetaNetX MNXR103446.
- 2-methyl-3-oxopropanoate + alanine ⇌ D-3-amino-isobutanoate + pyruvate in the mitochondria. (R)-3-Amino-2-methylpropanoate:pyruvate aminotransferase (EC 2.6.1.40), encoded by AGXT2. PMID 5773299. Rhea 18393; KEGG R02050; MetaNetX MNXR107287.
- H+ + NADPH + oxidized thioredoxin → NADP+ + thioredoxin in the cytosol. NADPH:oxidized-thioredoxin oxidoreductase (EC 1.8.1.9), encoded by TXNRD3 or TXNRD1. PMID 10462449, 11060283, 15110392. KEGG R02016.
- ADP + UDP ⇌ ATP + UMP in the cytosol. ATP:UMP phosphotransferase (EC 2.7.4.14, 2.7.4.4), encoded by CMPK1. PMID 10462544, 11912132, 132087, 7581800, 8867780. Rhea 24403; KEGG R00158; MetaNetX MNXR188974.
- H2O + UMP → Pi + uridine in the cytosol. uridine 5'-monophosphate phosphohydrolase (EC 3.1.3.5), encoded by NT5C2 or NT5C1A or NT5C3A or NT5C or NT5E or NT5C3B or NT5C1B or NT5M. Rhea 29360; KEGG R00963; MetaNetX MNXR188529.
- ITP + uridine → H+ + IDP + UMP in the cytosol. uridine/cytidine kinase (ITP) (EC 2.7.1.48), encoded by UCK1 or UCK2. MetaNetX MNXR189906.
- Pi + uridine ⇌ ribose-1-phosphate + uracil in the cytosol. uridine:phosphate alpha-D-ribosyltransferase (EC 2.4.2.3), encoded by UPP2 or UPP1. PMID 8339277. KEGG R01876; MetaNetX MNXR197316.
- PRPP + uracil → PPi + UMP in the cytosol. UMP:diphosphate phospho-alpha-D-ribosyltransferase (EC 2.4.2.9), encoded by UPRT. Rhea 13017; KEGG R00966; MetaNetX MNXR198519.
- 5,6-Dihydrouracil + NADP+ ⇌ H+ + NADPH + uracil in the cytosol. 5,6-Dihydrouracil:NADP+ oxidoreductase (EC 1.3.1.2), encoded by DPYD. PMID 15450176, 8429016. Rhea 18096; KEGG R00978; MetaNetX MNXR198955.
- H2O + pseudouridine-5-phosphate ⇌ ribose-5-phosphate + uracil in the cytosol. uracil hydro-lyase (adding D-ribose 5-phosphate (EC 4.2.1.70), encoded by RPUSD4. KEGG R01055; MetaNetX MNXR198505.
- ATP + uridine → ADP + H+ + UMP in the cytosol. ATP:uridine 5'-phosphotransferase (EC 2.7.1.48), encoded by UCK1 or UCK2 or UCKL1. PMID 11306702, 9923963. Rhea 16826; KEGG R00964; MetaNetX MNXR188986.
- dUTP + uridine → dUDP + H+ + UMP in the cytosol. uridine/cytidine kinase (dUTP) (EC 2.7.1.48), encoded by UCK1 or UCK2 or UCKL1. PMID 11306702, 11494055, 64250, 9923963. MetaNetX MNXR190954.
- ADP + dUTP ⇌ ATP + dUDP in the cytosol. ATP:dUDP phosphotransferase (EC 2.7.4.6), encoded by NME3 or NME4 or NME7 or NME6 or NME1 or NME2. PMID 132087. Rhea 28585; KEGG R02331; MetaNetX MNXR101938.
- 2 ATP + glutamine + H2O + HCO3- → 2 ADP + carbamoyl-phosphate + glutamate + 2 H+ + Pi in the cytosol. HCO3-:L-glutamine amido-ligase (ADP-forming, carbamate-phosphorylating) (EC 6.3.5.5), encoded by CAD. PMID 2472341, 29209, 8089153. Rhea 18633; KEGG R00575; MetaNetX MNXR96485.
- H+ + N-carbamoyl-L-aspartate + Pi ⇌ aspartate + carbamoyl-phosphate in the cytosol. carbamoyl-phosphate:L-aspartate carbamoyltransferase (EC 2.1.3.2), encoded by CAD. PMID 13319326, 29209. Rhea 20013; KEGG R01397; MetaNetX MNXR192558.
- H2O + UDP → H+ + Pi + UMP in the endoplasmic reticulum. UDP phosphohydrolase (EC 3.6.1.5, 3.6.1.6), encoded by ENTPD2 or ENTPD1 or ENTPD3 or CANT1 or ENTPD5 or ENTPD8 or ENTPD4 or ENTPD6. PMID 10858452. Rhea 64877; KEGG R00155; MetaNetX MNXR188497.
- H2O + UDP → H+ + Pi + UMP in the extracellular. UDP phosphohydrolase (EC 3.6.1.5, 3.6.1.6), encoded by ENTPD2 or ENTPD1 or ENTPD3 or CANT1 or ENTPD5 or ENTPD8 or ENTPD4 or ENTPD6. PMID 10858452. Rhea 64877; KEGG R00155; MetaNetX MNXR188497.
- H2O + UDP-glucose → glucose-1-phosphate + 2 H+ + UMP in the cytosol. UDP-glucose glucophosphohydrolase (EC 3.6.1.8, 3.6.1.9, 3.6.1.45), encoded by NUDT14 or ENPP1. PMID 11579996, 11946484, 12429023, 12846830, 1315502, 2822037, 2848456, 3001038, 4403504, 7532398, 7860751, 8001561. KEGG R00287; MetaNetX MNXR152256.
- CMP + H2O → cytidine + Pi in the cytosol. cytidine-5'-monophosphate phosphohydrolase (EC 3.1.3.5), encoded by ACP3 or NT5C2 or NT5C1A or NT5C3A or NT5E or NT5C3B or NT5C1B. PMID 7479738. Rhea 29368; KEGG R00511; MetaNetX MNXR188531.
- cytidine + GTP → CMP + GDP + H+ in the cytosol. GTP:cytidine 5'-phosphotransferase (EC 2.7.1.-), no gene assigned. Rhea 28163; KEGG R00517; MetaNetX MNXR190862.
- cytidine + H2O → NH3 + uridine in the cytosol. Cytidine aminohydrolase (EC 3.5.4.5), encoded by AICDA or CDA or APOBEC4. PMID 17066440, 17560270, 17640070, 17672864, 18306229. Rhea 16069; KEGG R01878; MetaNetX MNXR190856.
- cytidine + dUTP → CMP + dUDP + H+ in the cytosol. uridine/cytidine kinase (cytidine) (EC 2.7.1.48), encoded by UCK2 or UCKL1. PMID 11306702, 9923963. MetaNetX MNXR190952.
- CMP + H2O → cytidine + Pi in the extracellular. cytidine-5'-monophosphate phosphohydrolase (EC 3.1.3.5), encoded by ACP3 or NT5C2 or NT5C1A or NT5C3A or NT5E or NT5C3B or NT5C1B. PMID 7479738. Rhea 29368; KEGG R00511; MetaNetX MNXR188531.
- CTP + H2O → CDP + H+ + Pi in the extracellular. CTP phosphohydrolase (EC 3.6.1.5), encoded by ENTPD1 or ENTPD3 or ENTPD8. PMID 15652174, 16752921, 17095758. Rhea 29388; KEGG R00569; MetaNetX MNXR188539.
- CDP + H2O → CMP + H+ + Pi in the extracellular. CDP phosphohydrolase (EC 3.6.1.5), encoded by ENTPD1 or ENTPD3 or ENTPD8. PMID 15652174, 16752921, 17095758. Rhea 64881; KEGG R00514; MetaNetX MNXR190800.
- H+ + PEP + UDP → pyruvate + UTP in the cytosol. UTP:pyruvate 2-O-phosphotransferase (EC 2.7.1.40), encoded by PKM or PKLR. PMID 1009117, 7154942. Rhea 56950; KEGG R00659; MetaNetX MNXR188728.
- dTDP + H+ + PEP ⇌ dTTP + pyruvate in the cytosol. pyruvate kinase (dTDP) (EC 2.7.1.40), encoded by PKM or PKLR. PMID 8967971, 10585400. MetaNetX MNXR162425.
- dADP + dTTP ⇌ dATP + dTDP in the cytosol. nucleoside-diphosphate kinase (dADP) (EC 2.7.4.6), encoded by NME3 or NME4 or NME7 or NME6 or NME1 or NME2. PMID 3026468. MetaNetX MNXR103447.
- ADP + dTTP ⇌ ATP + dTDP in the cytosol. ATP:dTDP phosphotransferase (EC 2.7.4.6), encoded by NME3 or NME4 or NME7 or NME6 or NME1 or NME2. PMID 132087. Rhea 27685; KEGG R02093; MetaNetX MNXR101937.
- ADP + UTP ⇌ ATP + UDP in the cytosol. ATP:UDP phosphotransferase (EC 2.7.4.6), encoded by NME3 or NME4 or NME6 or NME1 or NME2. PMID 132087. Rhea 25101; KEGG R00156; MetaNetX MNXR188501.
- ATP + NH3 + UTP → ADP + CTP + H+ + Pi in the cytosol. UTP:ammonia ligase (ADP-forming) (EC 6.3.4.2), encoded by CTPS2 or CTPS1. PMID 10064135, 7695960, 8365402, 932036. Rhea 16597; KEGG R00571; MetaNetX MNXR190281.
- ADP + CTP ⇌ ATP + CDP in the cytosol. ATP:CDP phosphotransferase (EC 2.7.4.6), encoded by NME3 or NME4 or NME6 or NME1 or NME2. PMID 132087. Rhea 25240; KEGG R00570; MetaNetX MNXR188503.
- ATP + glutamine + H2O + UTP → ADP + CTP + glutamate + 2 H+ + Pi in the cytosol. UTP:L-glutamine amido-ligase (ADP-forming) (EC 6.3.4.2), encoded by CTPS2 or CTPS1. PMID 16820675, 932036. Rhea 26426; KEGG R00573; MetaNetX MNXR190850.
- H2O + UTP → H+ + PPi + UMP in the extracellular. uridine triphosphate pyrophosphohydrolase (EC 3.6.1.9), no gene assigned. PMID 15652174, 16752921, 17095758. Rhea 29396; KEGG R00662; MetaNetX MNXR188547.
- 5,6-Dihydrouracil + H2O → 3-ureidopropionate + H+ in the cytosol. 5,6-Dihydrouracil amidohydrolase (EC 3.5.2.2), encoded by DPYS. PMID 2827580. Rhea 16121; KEGG R02269; MetaNetX MNXR97432.
- H+ + NADH + thymine → dihydrothymine + NAD+ in the cytosol. 5,6-dihydrothymine:NAD+ oxidoreductase (EC 1.3.1.2), encoded by DPYD. PMID 1260500, 8615641. Rhea 28791; KEGG R01414; MetaNetX MNXR195608.
- dihydrothymine + H2O → 3-ureidoisobutyrate + H+ in the cytosol. (R)-5,6-dihydrothymine amidohydrolase (EC 3.5.2.2), encoded by DPYS. PMID 17065093. KEGG R03055; MetaNetX MNXR198934.
- 3-ureidoisobutyrate + H+ + H2O → CO2 + D-3-amino-isobutanoate + NH3 in the cytosol. (R)-3-ureidoisobutyrate amidohydrolase (EC 3.5.1.6), encoded by UPB1. PMID 10542323, 3678231, 11508704, 5773299. KEGG R04666; MetaNetX MNXR109033.
- H+ + NADH + thymine → dihydrothymine + NAD+ in the mitochondria. 5,6-dihydrothymine:NAD+ oxidoreductase (EC 1.3.1.2), encoded by DPYD. PMID 1260500, 8615641. Rhea 28791; KEGG R01414; MetaNetX MNXR195608.
- H+ + NADPH + thymine → dihydrothymine + NADP+ in the cytosol. 5,6-Dihydrothymine:NADP+ oxidoreductase (EC 1.3.1.2), encoded by DPYD. PMID 15450176. Rhea 58284; KEGG R01415; MetaNetX MNXR198958.
- (S)-dihydroorotate + H2O ⇌ H+ + N-carbamoyl-L-aspartate in the cytosol. (S)-dihydroorotate amidohydrolase (EC 3.5.2.3), encoded by CAD. PMID 2903106, 4831620. Rhea 24299; KEGG R01993; MetaNetX MNXR97428.
- (S)-dihydroorotate [cytosol] + ubiquinone [mitochondria] → orotate [cytosol] + ubiquinol [mitochondria]. (S)-dihydroorotate:quinone oxidoreductase (EC 1.3.5.2), encoded by DHODH. PMID 184741, 199900, 216313, 2540819, 3733756, 6186531, 7196415, 8925840, 9179295. KEGG R01869; MetaNetX MNXR97423, MNXR97424.
- orotate + PRPP → orotidine-5-phosphate + PPi in the cytosol. Orotidine-5'-phosphate:diphosphate phospho-alpha-D-ribosyl-transferase (EC 2.4.2.10), encoded by UMPS. PMID 6338005. Rhea 10380; KEGG R01870; MetaNetX MNXR188600.
- H+ + orotidine-5-phosphate → CO2 + UMP in the cytosol. orotidine-5'-phosphate carboxy-lyase (UMP-forming) (EC 4.1.1.23), encoded by UMPS. PMID 856170, 8631878, 9042911. Rhea 11596; KEGG R00965; MetaNetX MNXR188594.
- dCTP + H2O → dUTP + NH3 in the cytosol. dCTP aminohydrolase (EC 3.5.4.13), no gene assigned. Rhea 22680; KEGG R02325; MetaNetX MNXR155694.
- dUTP + H2O → dUMP + H+ + PPi in the cytosol. DUTP Diphosphatase (EC 3.6.1.23), no gene assigned. Rhea 10249; KEGG R02100; MetaNetX MNXR97822.
- dADP + H2O + mitooxidized thioredoxin → ADP + mitothioredoxin in the mitochondria. 2'-deoxyadenosine 5'-diphosphate:oxidized-thioredoxin 2'-oxidoreductase (EC 1.17.4.1), encoded by (RRM2B and TXN2 and RRM1 and RRM2) or (RRM2B and TXN and RRM1 and RRM2). PMID 5553404, 5671058. KEGG R02017.
- H+ + mitooxidized thioredoxin + NADPH → mitothioredoxin + NADP+ in the mitochondria. NADPH:oxidized-thioredoxin oxidoreductase (EC 1.8.1.9), encoded by TXNRD2 or TXNRD3 or TXNRD1. PMID 5553404, 5671058. KEGG R02016.
- thioredoxin + UTP → dUTP + H2O + oxidized thioredoxin in the nucleus. 2'-deoxyuridine 5'-triphosphate:oxydized-thioredoxin 2'-oxidoreductase (EC 1.17.4.1), encoded by (RRM2B and TXN2 and RRM1 and RRM2) or (RRM2B and TXN and RRM1 and RRM2). PMID 6997299, 8483833. KEGG R02023.
- deoxyuridine + dGTP → dGDP + dUMP + H+ in the mitochondria. thymidine kinase (deoxyuridine) (EC 2.7.1.21), encoded by TK2. PMID 11812127. MetaNetX MNXR103518.
- dGDP + H2O + mitooxidized thioredoxin → GDP + mitothioredoxin in the mitochondria. 2'-deoxyguanosine 5'-diphosphate:oxidized-thioredoxin 2'-oxidoreductase (EC 1.17.4.1), encoded by (RRM2B and TXN2 and RRM1 and RRM2) or (RRM2B and TXN and RRM1 and RRM2). PMID 5553404, 5671058. KEGG R02019.
- 2-deoxy-D-ribose-1-phosphate + H2O → deoxyribose + Pi in the cytosol. 2-deoxy-D-ribose-1-phosphate hydrolysis, no gene assigned. MetaNetX MNXR94795.
- cytosine + H2O → NH3 + uracil in the cytosol. Cytosine aminohydrolase, no gene assigned. Rhea 20605; KEGG R00974; MetaNetX MNXR198310.
- dGTP + H2O → dGMP + H+ + PPi in the extracellular. 2-Deoxyguanosine 5-Triphosphate Pyrophosphohydrolase (EC 3.6.1.9), encoded by ITPA. PMID 15652174, 16752921, 17095758. Rhea 28365; KEGG R01855; MetaNetX MNXR145803.
- dTTP + H2O → dTDP + H+ + Pi in the extracellular. DTTP Nucleotidohydrolase (EC 3.6.1.39), encoded by ENTPD1 or ENTPD3 or ENTPD8. PMID 1320895, 6097526, 6297538. Rhea 19016; KEGG R02095; MetaNetX MNXR102048.
- dTDP + H2O ⇌ dTMP + H+ + Pi in the extracellular. DTDP Diphosphohydrolase (EC 3.6.1.5), encoded by ENTPD1 or ENTPD3 or ENTPD8. PMID 15652174, 16752921, 17095758. Rhea 64963; KEGG R02092; MetaNetX MNXR97807.